NPP (cpd03645) in ModelSEED biochemistry

formula C15H25O7P2, charge -3, mass 380.0; SMILES C=CC(C)(CC/C=C(\C)CCC=C(C)C)OP(=O)([O-])OP(=O)([O-])[O-]; InChIKey SDXCRASCLFBFND-SDNWHVSQSA-K

Synonyms: Nerolidyl diphosphate; nerolidyl diphosphate

KEGG C06111; MetaCyc CPD-20328

Formed in:
- Farnesyldiphosphate <=> NPP (rxn01660, EC 5.5.1.-)
Consumed in:
- NPP => PPi + Trichodiene (rxn02658)